Curated chemical-gene interactions, Comparative Toxicogenomics Database
Organism: Homo sapiens

Interactions in context:
- [MPO protein co-treated with Hydrogen Peroxide co-treated with 5,5-dimethyl-1-pyrroline-1-oxide] results in increased metabolism of the compound (PMID 20199096)
- [[MPO protein co-treated with Hydrogen Peroxide co-treated with 5,5-dimethyl-1-pyrroline-1-oxide] results in increased metabolism of the compound] which results in increased expression of MPO protein modified form (PMID 20199096)

Compound: 2,4-dichloroaniline (MeSH C054619)
